# HrsM regulon

Organism: Desulfovibrio desulfuricans G20
Source: RegPrecise 3
Regulator type: Transcription factor
Size: 2 genes in 1 operons
Method: comparative genomics reconstruction; positions are relative to the first gene's start codon

Regulated operons:
Operon hysB-hysA
  Sites: TATCAGAATTCTTGATA at -217 (score 4.1); GATTGTATTTTTCTATC at -153 (score 5)
  hysB (Dde_2134): periplasmic [NiFeSe] hydrogenase, small subunit
  hysA (Dde_2135): periplasmic [NiFeSe] hydrogenase, large subunit, selenocysteine-containing

Regulator family: LysR
Regulator locus tag: Dde_2226
Regulog: HrsM - Desulfovibrionales
